Nucleosome_H2A.Z.1 variant
Type: complex
Organism: Homo sapiens
Identifier: SIGNOR-C322
Members: H2BC11, H2AZ1, H4C1, H3C1

Curated causal relations that act on it:
H2AZ1 (Histone H2A.Z) is a component of Nucleosome_H2A.Z.1 variant (complex).
  Evidence (PMID 24311584; in vitro): In the nucleosome, two of each of the histones H2A, H2B, H3 and H4 form the histone octamer and about 145–147 base pairs of DNA are wrapped around it . The histone H2A.Z variant is widely conserved among eukaryotes. Two isoforms, H2A.Z.1 and H2A.Z.2, have been identified in vertebrates and may have distinct functions in cell growth and gene expression. However, no structural differences between H2A.Z.1 and H2A.Z.2 have been reported. In the present study, the crystal structures of nucleosomes containing human H2A.Z.1 and H2A.Z.2 were determined.

H2BC11 (Histone H2B type 1-J) is a component of Nucleosome_H2A.Z.1 variant (complex).
  Evidence (PMID 24311584; in vitro): In the nucleosome, two of each of the histones H2A, H2B, H3 and H4 form the histone octamer and about 145–147 base pairs of DNA are wrapped around it . The histone H2A.Z variant is widely conserved among eukaryotes. Two isoforms, H2A.Z.1 and H2A.Z.2, have been identified in vertebrates and may have distinct functions in cell growth and gene expression. However, no structural differences between H2A.Z.1 and H2A.Z.2 have been reported. In the present study, the crystal structures of nucleosomes containing human H2A.Z.1 and H2A.Z.2 were determined.

H3C1 (Histone H3.1) is a component of Nucleosome_H2A.Z.1 variant (complex).
  Evidence (PMID 24311584; in vitro): In the nucleosome, two of each of the histones H2A, H2B, H3 and H4 form the histone octamer and about 145–147 base pairs of DNA are wrapped around it . The histone H2A.Z variant is widely conserved among eukaryotes. Two isoforms, H2A.Z.1 and H2A.Z.2, have been identified in vertebrates and may have distinct functions in cell growth and gene expression. However, no structural differences between H2A.Z.1 and H2A.Z.2 have been reported. In the present study, the crystal structures of nucleosomes containing human H2A.Z.1 and H2A.Z.2 were determined.

H4C1 (Histone H4) is a component of Nucleosome_H2A.Z.1 variant (complex).
  Evidence (PMID 24311584; in vitro): In the nucleosome, two of each of the histones H2A, H2B, H3 and H4 form the histone octamer and about 145–147 base pairs of DNA are wrapped around it . The histone H2A.Z variant is widely conserved among eukaryotes. Two isoforms, H2A.Z.1 and H2A.Z.2, have been identified in vertebrates and may have distinct functions in cell growth and gene expression. However, no structural differences between H2A.Z.1 and H2A.Z.2 have been reported. In the present study, the crystal structures of nucleosomes containing human H2A.Z.1 and H2A.Z.2 were determined.